Organism: Homo sapiens
Source: miRTarBase
Content: experimentally tested microRNA to target interactions; genes are those of the organism named

Repressed targets with strong evidence (1):
- CDH1 (cadherin 1): Luciferase reporter assay, qRT-PCR, Western blot (site UUUGAGU); PMID 24480745

Weak evidence from HITS-CLIP, PMID 19536157 (7):
- UNC80 (unc-80 subunit of NALCN channel complex)
- GEMIN4 (gem nuclear organelle associated protein 4)
- FNDC3B (fibronectin type III domain containing 3B)
- LRRC42 (leucine rich repeat containing 42)
- RFLNB (refilin B)
- ZDHHC21 (zDHHC palmitoyltransferase 21)
- CDK13 (cyclin dependent kinase 13)

Weak evidence from HITS-CLIP, PMID 23313552 (6):
- C1orf216 (chromosome 1 open reading frame 216)
- CD46 (CD46 molecule)
- CHST2 (carbohydrate sulfotransferase 2)
- LGSN (lengsin, lens protein with glutamine synthetase domain)
- PARP15 (poly(ADP-ribose) polymerase family member 15)
- TBC1D15 (TBC1 domain family member 15)

Weak evidence from HITS-CLIP, PMID 23824327 (16):
AAK1 ABCB7 BSPRY CDK6 DCP2 EDEM1 EIF2S3 FDX1 IFTAP MRPL49 RAB9B RAD51L3-RFFL RFFL SLC12A6 SLC39A9 ZBTB3

Weak evidence from HITS-CLIP, PMID 24906430 (1):
TMPPE

Weak evidence from HITS-CLIP, PMID 27418678 (1):
- RAB3IP (RAB3A interacting protein)

Weak evidence from PAR-CLIP, PMID 20371350 (7):
- ABI2 (abl interactor 2)
- CHMP3 (charged multivesicular body protein 3)
- KIF3A (kinesin family member 3A)
- LIMCH1 (LIM and calponin homology domains 1)
- MCTS1 (MCTS1 re-initiation and release factor)
- RNF103-CHMP3 (RNF103-CHMP3 readthrough)
- SRSF2 (serine and arginine rich splicing factor 2)

Weak evidence from PAR-CLIP, PMID 21572407 (8):
- BAG1 (BAG cochaperone 1)
- CNN3 (calponin 3)
- EXOC5 (exocyst complex component 5)
- FAM120AOS (family with sequence similarity 120 member A opposite strand)
- MARCHF6 (membrane associated ring-CH-type finger 6)
- RNPS1 (RNA binding protein with serine rich domain 1)
- SAMD8 (sterile alpha motif domain containing 8)
- SLC30A1 (solute carrier family 30 member 1)

Weak evidence from PAR-CLIP, PMID 22012620 (5):
FJX1 BANP MAPK8 FOXN3 SEC22C

Weak evidence from PAR-CLIP, PMID 22100165 (1):
MCM9

Weak evidence from PAR-CLIP, PMID 22291592 (1):
RPP25L

Weak evidence from PAR-CLIP, PMID 23446348 (9):
BTG3, EIF1AX, G3BP2, HNRNPF, NIBAN1, PMAIP1, SMAD4, UBE2D3, YOD1

Weak evidence from PAR-CLIP, PMID 23592263 (6):
- B2M (beta-2-microglobulin)
- PITHD1 (PITH domain containing 1)
- ARHGEF6 (Rac/Cdc42 guanine nucleotide exchange factor 6)
- B3GNT2 (UDP-GlcNAc:betaGal beta-1,3-N-acetylglucosaminyltransferase 2)
- FLVCR1 (FLVCR choline and heme transporter 1)
- CASP3 (caspase 3)

Weak evidence from PAR-CLIP, PMID 24398324 (2):
- CELSR3 (cadherin EGF LAG seven-pass G-type receptor 3)
- SMIM11 (small integral membrane protein 11)

Weak evidence from PAR-CLIP, PMID 26701625 (2):
- PARVA (parvin alpha)
- UHMK1 (U2AF homology motif kinase 1)

Weak evidence from PAR-CLIP, PMID 27292025 (4):
- GCM1 (GCM transcription factor 1)
- GNE (glucosamine (UDP-N-acetyl)-2-epimerase/N-acetylmannosamine kinase)
- PROX1 (prospero homeobox 1)
- TOR1B (torsin family 1 member B)

microRNA: hsa-miR-888-5p
